Category: Matrisome-associated
Organism: Homo sapiens
Source: Matrisome, mainclass

Members (1692):
1. A0A024R5G9, A0AVL1, A0PK19, A2A299, A2A2A0, A2A2L3, A2A2N0, A2A2V4, A2A343, A2M, A2ML1, A6ND33, A6NEM2, A6NFB4, A6NHA5, A6NIB9, A6NIT4, A6PVI2, A6PVK5, A6QRG9, A6QRH1, A6XGL2, A8K0G1, A8MQ10, A8MRB1, A8MVH1, A8MVL9, A8MX17, A8MXE0, A9UJN9, A9UJP0, ADAM10, ADAM11, ADAM12, ADAM15, ADAM17, ADAM18, ADAM19, ADAM2, ADAM20, ADAM21, ADAM22, ADAM23, ADAM28, ADAM29, ADAM30, ADAM32, ADAM33, ADAM7, ADAM8
2. ADAM9, ADAMDEC1, ADAMTS1, ADAMTS10, ADAMTS12, ADAMTS13, ADAMTS14, ADAMTS15, ADAMTS16, ADAMTS17, ADAMTS18, ADAMTS19, ADAMTS2, ADAMTS20, ADAMTS3, ADAMTS4, ADAMTS5, ADAMTS6, ADAMTS7, ADAMTS8, ADAMTS9, ADAMTSL1, ADAMTSL2, ADAMTSL3, ADAMTSL4, ADAMTSL5, AGT, AMBP, AMH, ANGPT1, ANGPT2, ANGPT4, ANGPTL1, ANGPTL2, ANGPTL3, ANGPTL4, ANGPTL5, ANGPTL6, ANGPTL7, ANXA1, ANXA10, ANXA11, ANXA13, ANXA2, ANXA3, ANXA4, ANXA5, ANXA6, ANXA7, ANXA8
3. ANXA9, AREG, ARTN, ASTL, B0QYC9, B1A4G9, B1A4H2, B1A4H9, B1AH90, B1AJW0, B1AJZ6, B1AKZ9, B1AL00, B1AMG8, B1AMP1, B1AMP9, B1ANM0, B1AQ55, B1AVQ7, B1B0D4, B1B1H9, B3KSI0, B3KU01, B4DDY3, B4DEX3, B4DFW2, B4DGA7, B4DHP1, B4DHQ7, B4DIT7, B4DJK3, B4DJU5, B4DKD2, B4DMZ6, B4DN26, B4DNJ1, B4DNP3, B4DNQ5, B4DNU8, B4DNV3, B4DNW5, B4DT77, B4DTQ9, B4DWP7, B4DWY7, B4E173, B4E1S6, B4E3A5, B5MC14, B5MC21
4. B5MC70, B5MC71, B5MCB9, B5MCC8, B5MCF4, B5MCP1, B5MCX1, B5MCZ3, B5ME80, B7Z1E3, B7Z3H9, B7Z6F4, B7Z8Q5, B7Z931, B7ZBK1, B7ZKJ8, B7ZKR5, B7ZW27, B8A595, B8A597, B8A598, B8ZZT6, B9A025, B9A055, B9ZVT2, BDNF, BMP1, BMP10, BMP15, BMP2, BMP3, BMP4, BMP5, BMP6, BMP7, BMP8A, BMP8B, BRINP2, BRINP3, BTC, C0H5Y4, C17orf58, C1QA, C1QB, C1QC, C1QL1, C1QL2, C1QL3, C1QL4, C1QTNF1
5. C1QTNF2, C1QTNF3, C1QTNF4, C1QTNF5, C1QTNF6, C1QTNF7, C1QTNF8, C1QTNF9, C1QTNF9B, C9IYS6, C9IZG1, C9J0E4, C9J1C7, C9J1V2, C9J2H1, C9J2X5, C9J313, C9J3H3, C9J4H5, C9J4M7, C9J4T6, C9J4Y6, C9J511, C9J5B0, C9J5G4, C9J5M1, C9J681, C9J6F9, C9J6G4, C9J6H5, C9J700, C9J7N5, C9J8I8, C9J9B4, C9J9C4, C9JA68, C9JB49, C9JB51, C9JBF5, C9JC48, C9JCE4, C9JCI2, C9JCL2, C9JCP0, C9JD25, C9JD54, C9JDC5, C9JDP4, C9JDY5, C9JDZ7
6. C9JEN8, C9JF68, C9JFJ1, C9JFN2, C9JFP1, C9JH19, C9JHA4, C9JIG4, C9JIN3, C9JIX5, C9JJE7, C9JK28, C9JKR3, C9JL93, C9JLM5, C9JLU5, C9JM00, C9JMA2, C9JMH6, C9JMJ2, C9JMK5, C9JN43, C9JN98, C9JNR5, C9JPG5, C9JPM3, C9JPR7, C9JPV4, C9JQP9, C9JQU8, C9JR52, C9JRK1, C9JRK5, C9JS80, C9JSC2, C9JSD1, C9JSI7, C9JSL4, C9JTH1, C9JTJ8, C9JTV9, C9JTX2, C9JU11, C9JU18, C9JU75, C9JUI2, C9JUK8, C9JUP6, C9JV37, C9JV89
7. C9JVA8, C9JVK0, C9JWE1, C9JWI2, C9JWQ3, C9JWT5, C9JWV2, C9JX45, C9JXB2, C9JXZ0, C9JYE7, C9JYF6, C9JYS7, C9JYT6, C9JZ65, C9JZJ9, C9K016, C9K031, C9K0A1, C9WSJ3, CBLN1, CBLN2, CBLN3, CBLN4, CCBE1, CCL1, CCL11, CCL13, CCL14, CCL15, CCL16, CCL17, CCL18, CCL19, CCL2, CCL20, CCL21, CCL22, CCL23, CCL24, CCL25, CCL26, CCL27, CCL28, CCL3, CCL3L1, CCL4, CCL4L1, CCL5, CCL7
8. CCL8, CD109, CD209, CELA1, CELA2A, CELA2B, CELA3A, CELA3B, CFC1, CFC1B, CHRD, CHRDL1, CHRDL2, CLC, CLCF1, CLEC10A, CLEC11A, CLEC12A, CLEC12B, CLEC14A, CLEC17A, CLEC18A, CLEC18B, CLEC18C, CLEC19A, CLEC1A, CLEC1B, CLEC2A, CLEC2B, CLEC2D, CLEC2L, CLEC3A, CLEC3B, CLEC4A, CLEC4C, CLEC4D, CLEC4E, CLEC4F, CLEC4G, CLEC4M, CLEC5A, CLEC6A, CLEC7A, CLEC9A, CNTF, COLEC10, COLEC11, COLEC12, CPAMD8, CPN2
9. CRHBP, CRIPTO, CRLF1, CRLF3, CRNN, CSF1, CSF2, CSF3, CSH1, CSH2, CSHL1, CSPG4, CSPG5, CST1, CST11, CST2, CST3, CST4, CST5, CST6, CST7, CST8, CST9, CST9L, CSTA, CSTB, CSTL1, CTF1, CTSA, CTSB, CTSC, CTSD, CTSE, CTSF, CTSG, CTSH, CTSK, CTSL, CTSO, CTSS, CTSV, CTSW, CTSZ, CX3CL1, CXCL1, CXCL10, CXCL11, CXCL12, CXCL13, CXCL14
10. CXCL2, CXCL3, CXCL5, CXCL6, CXCL8, CXCL9, D6R934, D6R9M2, D6RA82, D6RA95, D6RAF4, D6RAG9, D6RAK5, D6RAQ1, D6RAR4, D6RAZ8, D6RBB6, D6RBE9, D6RBI6, D6RBL5, D6RBU0, D6RC73, D6RCA8, D6RCE0, D6RCN3, D6RCR0, D6REP6, D6REX0, D6RF92, D6RF94, D6RFG5, D6RFJ9, D6RFX5, D6RG33, D6RGJ1, D6RH25, D6RHG4, D6RHH7, D6RHU0, D6RHW5, D6RHX1, D6RIU9, D9ZHQ3, D9ZHQ6, D9ZHQ7, D9ZHQ8, DHH, E2PU09, E2QRI1, E3W988
11. E5RFE2, E5RFF0, E5RFF4, E5RFY0, E5RG20, E5RG55, E5RGA1, E5RGK7, E5RGX4, E5RGY1, E5RH22, E5RHG4, E5RHH3, E5RHP6, E5RHQ1, E5RHU3, E5RHW5, E5RI05, E5RI22, E5RI60, E5RI64, E5RI92, E5RIG8, E5RIN3, E5RIP0, E5RIS2, E5RIU8, E5RJA7, E5RJB8, E5RJE6, E5RJF5, E5RJL2, E5RJQ1, E5RJR0, E5RJY7, E5RK05, E5RK63, E5RK69, E5RK87, E5RK96, E7EMC6, E7ENC5, E7END4, E7ENE1, E7ENS9, E7ENX0, E7EPC3, E7EPI9, E7EPJ9, E7EPM4
12. E7EPT6, E7EPX8, E7EQ64, E7EQG8, E7EQT2, E7ER64, E7ER82, E7ERB5, E7ERI1, E7ERK0, E7ERK4, E7ESF4, E7ESK6, E7ESV9, E7ESX1, E7ET33, E7ET40, E7ETP6, E7ETT5, E7ETU9, E7EUL9, E7EV88, E7EVQ3, E7EW47, E7EWD3, E7EWN1, E9PBI9, E9PCB3, E9PD25, E9PDK7, E9PDV9, E9PDY6, E9PED7, E9PF78, E9PFB4, E9PFD9, E9PFM6, E9PG70, E9PGN7, E9PGR3, E9PH36, E9PH60, E9PHH3, E9PHK0, E9PHT9, E9PHZ5, E9PI06, E9PI30, E9PIG2, E9PIK2
13. E9PIS1, E9PIT3, E9PIY7, E9PJ77, E9PJA2, E9PJB3, E9PJC5, E9PJH8, E9PJI7, E9PJL8, E9PK86, E9PK97, E9PKF7, E9PKH2, E9PKP4, E9PKQ7, E9PKT6, E9PKX0, E9PKX2, E9PL32, E9PL87, E9PLA6, E9PLG3, E9PLM6, E9PLS5, E9PLY3, E9PM97, E9PMI5, E9PMN5, E9PMP3, E9PN19, E9PN22, E9PN60, E9PN84, E9PNC2, E9PNL5, E9PNV6, E9PNX1, E9PPJ5, E9PPL1, E9PPM4, E9PPQ3, E9PPV6, E9PPZ5, E9PQ08, E9PQ34, E9PQ70, E9PR00, E9PR70, E9PRN3
14. E9PRS3, E9PS14, E9PS78, E9PSG5, EBI3, EDA, EGF, EGFL6, EGFL7, EGFL8, EGLN1, EGLN2, EGLN3, ELANE, ELFN1, ELFN2, EMCN, EPGN, EPO, EREG, F10, F12, F13A1, F13B, F2, F2Z2Y0, F5GWR3, F5GWT8, F5GXP1, F5GXY0, F5GYG7, F5GYM2, F5GYW9, F5GYX3, F5GYX7, F5GZA7, F5GZG7, F5GZS7, F5H034, F5H038, F5H044, F5H0P0, F5H145, F5H1E8, F5H1T8, F5H209, F5H364, F5H3A2, F5H4H7, F5H550
15. F5H5U4, F5H5X7, F5H631, F5H7Q6, F5H890, F5H8A3, F5H8B0, F6V2D4, F7, F8VNR3, F8VP90, F8VR39, F8VU09, F8VUW4, F8VV13, F8W095, F8W1C3, F8W1G2, F8W1K6, F8W1T8, F8W692, F8W6L1, F8W787, F8W7D1, F8W7L3, F8W876, F8WA74, F8WAD8, F8WAS2, F8WAT5, F8WB29, F8WB84, F8WBM7, F8WC54, F8WC87, F8WCL0, F8WCP8, F8WCQ5, F8WCT4, F8WCU8, F8WCX9, F8WCZ5, F8WD61, F8WD96, F8WDH9, F8WDR1, F8WE70, F8WE85, F8WEH3, F8WEH4
16. F8WEI7, F8WEP3, F8WEP9, F8WEW3, F8WF17, F8WF99, F8WFA1, F9, FAM20A, FAM20B, FAM20C, FASLG, FCN1, FCN2, FCN3, FGF1, FGF10, FGF11, FGF12, FGF13, FGF14, FGF16, FGF17, FGF18, FGF19, FGF2, FGF20, FGF21, FGF22, FGF23, FGF3, FGF4, FGF5, FGF6, FGF7, FGF8, FGF9, FGFBP1, FGFBP2, FGFBP3, FLG, FLG2, FLT3LG, FREM1, FREM2, FREM3, FRZB, FST, FSTL1, FSTL3
17. G3V1X8, G3V264, G3V265, G3V2B9, G3V2M1, G3V2Q2, G3V2W1, G3V2Y8, G3V350, G3V387, G3V3A0, G3V3F5, G3V3M1, G3V3R6, G3V3Y3, G3V407, G3V482, G3V4B4, G3V4I7, G3V4V7, G3V544, G3V595, G3V5R8, G3XA84, G3XAK1, G5E971, G5E9D8, GDF1, GDF10, GDF11, GDF15, GDF2, GDF3, GDF5, GDF6, GDF7, GDF9, GDNF, GH1, GH2, GPC1, GPC2, GPC3, GPC4, GPC5, GPC6, GREM1, GRIFIN, H0Y2P2, H0Y2Y1
18. H0Y3Q0, H0Y3U6, H0Y4B5, H0Y4W5, H0Y4Y9, H0Y5H9, H0Y5U2, H0Y663, H0Y6E1, H0Y6H4, H0Y6I4, H0Y6J7, H0Y6S5, H0Y789, H0Y796, H0Y7G9, H0Y7V6, H0Y7X5, H0Y859, H0Y872, H0Y8D1, H0Y8Q5, H0Y8V9, H0Y8Y0, H0Y9D1, H0Y9E2, H0Y9N2, H0YA64, H0YA69, H0YA75, H0YAA7, H0YAB2, H0YAE5, H0YAF9, H0YAL3, H0YAM9, H0YAP6, H0YAR1, H0YAT9, H0YB20, H0YBA3, H0YBG8, H0YBH9, H0YBI8, H0YBN3, H0YBQ8, H0YBZ0, H0YC66, H0YC77, H0YCA1
19. H0YCC3, H0YCP0, H0YCU0, H0YCY8, H0YD28, H0YD37, H0YD65, H0YDA2, H0YDA7, H0YDC2, H0YDN3, H0YDR1, H0YDT1, H0YDT2, H0YDX8, H0YE42, H0YEB3, H0YEI5, H0YEP8, H0YEZ6, H0YFH1, H0YFH6, H0YFK7, H0YGB2, H0YGB6, H0YGG5, H0YGG6, H0YGH9, H0YGZ9, H0YH14, H0YH49, H0YHN3, H0YI30, H0YK32, H0YK87, H0YKB7, H0YKI6, H0YKK2, H0YKL9, H0YKN4, H0YKQ4, H0YKS4, H0YKV7, H0YKV8, H0YKX9, H0YKZ1, H0YKZ4, H0YKZ7, H0YL33, H0YL82
20. H0YLB1, H0YLC8, H0YLE2, H0YLH9, H0YLJ6, H0YLL1, H0YLN3, H0YLT9, H0YLV6, H0YLW3, H0YLY2, H0YM39, H0YM50, H0YM53, H0YM68, H0YM97, H0YMA6, H0YMD0, H0YMD6, H0YMD9, H0YMH1, H0YMM1, H0YMP7, H0YMP9, H0YMQ8, H0YMR1, H0YMT6, H0YMT9, H0YMU9, H0YMV0, H0YMW4, H0YMW5, H0YMZ3, H0YN27, H0YN28, H0YN42, H0YN49, H0YNA0, H0YNB8, H0YNC4, H0YNC5, H0YNE7, H0YNM2, H0YNM4, H0YNP5, H3BLW8, H3BM13, H3BMG1, H3BN12, H3BN74
21. H3BNR9, H3BP48, H3BP63, H3BQD0, H3BQW0, H3BQX8, H3BR02, H3BR66, H3BR79, H3BR81, H3BRA9, H3BS34, H3BS53, H3BSC9, H3BSF2, H3BSR6, H3BT15, H3BT97, H3BTK1, H3BTZ3, H3BUA6, H3BUD1, H3BUV8, H3BV48, H3BV86, H3BV94, H7BXD8, H7BXK7, H7BXN1, H7BXN7, H7BXT3, H7BY08, H7BY18, H7BYE3, H7BYS2, H7BYT7, H7BYW6, H7BZ24, H7BZB8, H7BZE9, H7BZI3, H7BZL4, H7BZS9, H7BZV5, H7C004, H7C024, H7C0B8, H7C0E4, H7C0F8, H7C0L5
22. H7C0N0, H7C0P4, H7C0Q9, H7C102, H7C139, H7C153, H7C1C4, H7C1F5, H7C1K4, H7C1M3, H7C246, H7C248, H7C2A8, H7C2M6, H7C2S8, H7C2V1, H7C2W6, H7C3I4, H7C3I7, H7C3L0, H7C3R7, H7C410, H7C4A2, H7C4M8, H7C4W4, H7C557, H7C5A6, H7C5B3, H7C5B6, H7C5I0, H7C5M7, H7C5N9, H7C5T9, H9KV48, HABP2, HBEGF, HCFC1, HCFC2, HGF, HGFAC, HHIP, HMSD, HPSE, HPSE2, HPX, HRG, HRNR, HTRA1, HTRA3, HTRA4
23. HYAL1, HYAL2, HYAL3, HYAL4, I3L0L8, I3L107, I3L1U4, I3L2R7, I3L3Z3, I3L425, I3L4F9, I3L4N4, I3L4N7, I3L4Z0, I3NI09, IFNA10, IFNA13, IFNA14, IFNA16, IFNA17, IFNA2, IFNA21, IFNA4, IFNA5, IFNA6, IFNA7, IFNA8, IFNB1, IFNE, IFNG, IFNK, IFNW1, IGF1, IGF2, IHH, IL10, IL11, IL12A, IL12B, IL13, IL15, IL16, IL17A, IL17B, IL17C, IL17D, IL17F, IL18, IL19, IL1A
24. IL1B, IL1F10, IL1RN, IL2, IL20, IL22, IL23A, IL24, IL25, IL26, IL3, IL34, IL36A, IL36B, IL36G, IL36RN, IL37, IL4, IL5, IL6, IL7, IL9, INHA, INHBA, INHBB, INHBC, INHBE, INS, INS-IGF2, INSL3, INSL5, INSL6, ISM1, ISM2, ITIH1, ITIH2, ITIH3, ITIH4, ITIH5, ITIH6, ITLN1, ITLN2, J3KN71, J3KNC9, J3KNR5, J3KPA4, J3KPK0, J3KR22, J3KRB7, J3KRF0
25. J3KRS4, J3KRT7, J3KS04, J3KS82, J3KSA0, J3KST0, J3KST8, J3KSV0, J3KSY2, J3KT17, J3KTH8, J3QKK6, J3QKS2, J3QKX5, J3QLQ9, J3QLS9, J3QQT3, J3QR40, J3QR96, J3QRA1, J3QRD4, J3QRN8, J3QRR7, J3QRX2, J3QS23, J3QS92, J3QSC5, J3QSH0, K7EIV7, K7EJ28, K7EKA8, K7EKF6, K7ELB9, K7ELV0, K7EM71, K7EPS0, K7EQL5, K7ESD5, KAZALD1, KITLG, KNG1, KY, LEFTY1, LEFTY2, LEP, LGALS1, LGALS12, LGALS13, LGALS14, LGALS16
26. LGALS2, LGALS3, LGALS4, LGALS7B, LGALS8, LGALS9, LGALS9B, LGALS9C, LGALSL, LIF, LMAN1, LMAN1L, LOX, LOXL1, LOXL2, LOXL3, LOXL4, LPA, LTA, LTB, M0QXH3, M0QXI0, M0QXM8, M0QXQ3, M0QXR0, M0QY12, M0QY36, M0QYK2, M0QYM9, M0QZ51, M0QZ93, M0QZG5, M0QZL2, M0QZL6, M0QZQ0, M0QZZ9, M0R015, M0R035, M0R081, M0R0N8, M0R0P0, M0R0Q0, M0R0X2, M0R0Z6, M0R108, M0R110, M0R163, M0R1A3, M0R1B2, M0R1L0
27. M0R1W4, M0R277, M0R281, M0R2K0, M0R2S7, M0R2X8, M0R2X9, M0R2Y5, M0R349, M0R350, M0R369, M0R3A2, M0R3A6, M0R3G7, MASP1, MASP2, MBL2, MDK, MEGF10, MEGF11, MEGF6, MEGF8, MEGF9, MEP1A, MEP1B, MMP1, MMP10, MMP11, MMP12, MMP13, MMP14, MMP15, MMP16, MMP17, MMP19, MMP2, MMP20, MMP21, MMP23B, MMP24, MMP25, MMP26, MMP27, MMP28, MMP3, MMP7, MMP8, MMP9, MST1, MST1L
28. MSTN, MUC1, MUC12, MUC13, MUC15, MUC16, MUC17, MUC19, MUC2, MUC20, MUC21, MUC22, MUC3A, MUC4, MUC5AC, MUC5B, MUC6, MUC7, MUCL1, NGF, NGLY1, NODAL, NRG1, NRG2, NRG3, NRG4, NRTN, NTF3, NTF4, O60371, O75086, OGFOD1, OGFOD2, OPRPN, OSM, OVGP1, P3H1, P3H2, P3H3, P4HA1, P4HA2, P4HA3, P4HTM, PAMR1, PAPPA, PAPPA2, PARM1, PCSK5, PCSK6, PDGFA
29. PDGFB, PDGFC, PDGFD, PF4, PF4V1, PGF, PI3, PIK3IP1, PLAT, PLAU, PLG, PLOD1, PLOD2, PLOD3, PLXDC1, PLXDC2, PLXNA1, PLXNA2, PLXNA3, PLXNA4, PLXNB1, PLXNB2, PLXNB3, PLXNC1, PLXND1, PPBP, PRL, PRSS1, PRSS12, PRSS2, PRSS3, PSPN, PTN, PZP, Q0P6N6, Q0VAI3, Q0VD77, Q13429, Q14DL9, Q2XQZ0, Q3MIM8, Q5FBY3, Q5FBY6, Q5H9A7, Q5H9B4, Q5H9B5, Q5JP22, Q5JRP2, Q5JRU4, Q5JSG7
30. Q5JVE8, Q5JXB7, Q5JXB8, Q5JZH0, Q5K684, Q5QP40, Q5RHS7, Q5T0G7, Q5T0M2, Q5T2P7, Q5T3N0, Q5T3N1, Q5T3P9, Q5T7Y4, Q5T7Y5, Q5T7Y6, Q5T8F0, Q5T985, Q5T987, Q5TCI4, Q5TCI6, Q5TCJ5, Q5TCJ7, Q5TEH5, Q5TEH8, Q5VTW1, Q5VZ73, Q5VZ75, Q68D78, Q6P2G0, Q6P452, Q6WN33, Q6ZSL4, Q7M4M2, Q7Z663, Q7Z7Q8, Q8N4W3, Q9NQP5, Q9NV10, R4GMN3, R4GMQ3, R4GMS2, R4GMT3, R4GN49, R4GN98, R4GNI6, REG1A, REG1B, REG3A, REG3G
31. REG4, RPTN, S100A1, S100A10, S100A11, S100A12, S100A13, S100A14, S100A16, S100A2, S100A3, S100A4, S100A5, S100A6, S100A7, S100A7A, S100A7L2, S100A8, S100A9, S100B, S100G, S100P, S100Z, S4R384, S4R3G7, S4R3Y4, S4R442, S4R471, SCUBE1, SCUBE2, SCUBE3, SDC1, SDC2, SDC3, SDC4, SEMA3A, SEMA3B, SEMA3C, SEMA3D, SEMA3E, SEMA3F, SEMA3G, SEMA4A, SEMA4B, SEMA4C, SEMA4D, SEMA4F, SEMA4G, SEMA5A, SEMA5B
32. SEMA6A, SEMA6B, SEMA6C, SEMA6D, SEMA7A, SERPINA1, SERPINA10, SERPINA11, SERPINA12, SERPINA2, SERPINA3, SERPINA4, SERPINA5, SERPINA6, SERPINA7, SERPINA9, SERPINB1, SERPINB10, SERPINB11, SERPINB12, SERPINB13, SERPINB2, SERPINB3, SERPINB4, SERPINB5, SERPINB6, SERPINB7, SERPINB8, SERPINB9, SERPINC1, SERPIND1, SERPINE1, SERPINE2, SERPINE3, SERPINF1, SERPINF2, SERPING1, SERPINH1, SERPINI1, SERPINI2, SFRP1, SFRP2, SFRP4, SFRP5, SFTA2, SFTA3, SFTPA1, SFTPA2, SFTPB, SFTPC
33. SFTPD, SHH, SLPI, SPAM1, ST14, SULF1, SULF2, TCHH, TCHHL1, TGFA, TGFB1, TGFB2, TGFB3, TGM1, TGM2, TGM3, TGM4, TGM5, TGM6, TGM7, THPO, TIMP1, TIMP2, TIMP3, TIMP4, TLL1, TLL2, TMPRSS15, TNF, TNFSF10, TNFSF11, TNFSF12, TNFSF13, TNFSF13B, TNFSF14, TNFSF15, TNFSF18, TNFSF4, TNFSF8, TNFSF9, TPO, U3KPS4, U3KPW9, U3KQ41, U3KQ88, U3KQE7, U3KQF1, U3KQT2, U3KQU5, U3KQU6
34. V9GY20, V9GYF1, V9GYK5, VEGFA, VEGFB, VEGFC, VEGFD, VWC2, VWC2L, WFIKKN1, WFIKKN2, WIF1, WNT1, WNT10A, WNT10B, WNT11, WNT16, WNT2, WNT2B, WNT3, WNT3A, WNT4, WNT5A, WNT5B, WNT6, WNT7A, WNT7B, WNT8A, WNT8B, WNT9A, WNT9B, X6R4H8, X6R5C5, X6R8A1, X6R8I9, X6RB12, X6REF7, X6RH03, X6RLJ0, XCL1, XCL2, ZFP91